Curated chemical-gene interactions, Comparative Toxicogenomics Database
Organism: Mus musculus

Interactions in context:
- the compound inhibits the reaction [IFNG protein results in increased expression of NOS2 mRNA] (PMID 19446535)
- the compound inhibits the reaction [IFNG protein results in increased expression of NOS2 protein] (PMID 19446535)
- the compound inhibits the reaction [IFNG protein results in increased metabolism of Nitric Oxide] (PMID 19446535)

Compound: NS 1652 (MeSH C405615)
